RHEA:76555: ergosteryl-3beta-O-L-aspartate synthase

Enzyme classification: EC 2.3.2.37, ergosteryl-3beta-O-L-aspartate synthase
Equation: L-aspartyl-tRNA(Asp) + ergosterol = 1-(ergostan-3beta-yl)-L-aspartate + tRNA(Asp)
Left side:
- L-aspartyl-tRNA(Asp): GENERIC:9678; reactive part 3'-O-adenylyl -L-aspartate group (CHEBI:78516)
- ergosterol: CHEBI:16933; formula C28H44O, charge 0; SMILES CC(C)[C@@H](C)/C=C/[C@@H](C)[C@H]1CC[C@H]2C3=CC=C4C[C@@H](O)CC[C@]4(C)[C@H]3CC[C@]12C
Right side:
- 1-(ergostan-3beta-yl)-L-aspartate [1-(ergostan-3β-yl)-L-aspartate]: CHEBI:195261; formula C32H49NO4, charge 0; SMILES CC(C)[C@@H](C)/C=C/[C@@H](C)[C@H]1CC[C@H]2C3=CC=C4C[C@@H](OC(=O)[C@@H]([NH3+])CC(=O)[O-])CC[C@]4(C)[C@H]3CC[C@]12C
- tRNA(Asp): GENERIC:9660; reactive part AMP 3'-end residue (CHEBI:78442)
Reaction SMILES (left to right): *P(=O)([O-])OC[C@H]1O[C@@H](N2C=NC3=C2N=CN=C3N)[C@H](O)[C@@H]1OC(=O)[C@@H]([NH3+])CC(=O)[O-].[H][C@@]12CC[C@]([H])([C@H](C)/C=C/[C@H](C)C(C)C)[C@@]1(C)CC[C@@]1([H])/C2=C\C=C2\C[C@@H](O)CC[C@@]21C>>[H][C@@]12CC[C@]([H])([C@H](C)/C=C/[C@H](C)C(C)C)[C@@]1(C)CC[C@@]1([H])/C2=C\C=C2\C[C@@H](OC(=O)[C@@H]([NH3+])CC(=O)[O-])CC[C@@]21C.*P(=O)([O-])OC[C@H]1O[C@@H](N2C=NC3=C(N)N=CN=C32)[C@H](O)[C@@H]1O
Status: approved, chemically balanced.
Cross-references: MetaCyc RXN-23838; KEGG R13187

Enzymes curated in Swiss-Prot (3 proteins, 3 organisms):
- Aspergillus fumigatus (strain ATCC MYA-4609 / CBS 101355 / FGSC A1100 / Af293) (Neosartorya fumigata): erdS, Ergosteryl-3beta-O-L-aspartate synthase (Q4WKG3; physiological direction left-to-right; experimental; PMID:32541034)
- Aspergillus oryzae (strain ATCC 42149 / RIB 40) (Yellow koji mold): erdS, Ergosteryl-3beta-O-L-aspartate synthase (Q2URG4; physiological direction left-to-right; experimental; PMID:32541034)
- Neurospora crassa (strain ATCC 24698 / 74-OR23-1A / CBS 708.71 / DSM 1257 / FGSC 987): erdS, Ergosteryl-3beta-O-L-aspartate synthase (Q7S6E2; physiological direction left-to-right; experimental; PMID:32541034)

Literature: PMID:32541034
